Camk1 (MGI:MGI:1098535)
GO-CAM causal activity model. Organism: Mus musculus.

Annotated activities:
- Camk1 acts causally upstream of or within positive regulation of protein export from nucleus [direct assay: PMID 11081517]
- Camk1 acts causally upstream of or within nucleocytoplasmic transport [direct assay: PMID 18332106]
- Camk1 acts causally upstream of or within protein phosphorylation [direct assay: PMID 18332106]
- Camk1 acts causally upstream of or within signal transduction [direct assay: PMID 12130539]
- Camk1 has protein binding; input Dusp6 [physical interaction: PMID 15284227]